Network: Telomerase RNA maturation
KEGG network element N01475, Homo sapiens
Type: Reference

Definition:
TERC+TGS1 -> TERC+PAPD5 -> TERC+PARN+ZCCHC8

Steps:
1. TERC+TGS1 leads to TERC+PAPD5 (TERC+TENT4B).
2. TERC+PAPD5 leads to TERC+PARN+ZCCHC8.

Genes:
  TERC; telomerase RNA component (GeneID 7012)
  TGS1; trimethylguanosine synthase 1 (GeneID 96764)
  TENT4B; terminal nucleotidyltransferase 4B (GeneID 64282)
  PARN; poly(A)-specific ribonuclease (GeneID 5073)
  ZCCHC8; zinc finger CCHC-type containing 8 (GeneID 55596)

Network maps:
  Telomere length regulation (nt06510)

References:
  Grill S and Nandakumar J. Molecular mechanisms of telomere biology disorders. J Biol Chem 296:100064 (2021) PMID:33482595
  Roake CM and Artandi SE. Regulation of human telomerase in homeostasis and disease. Nat Rev Mol Cell Biol 21:384-397 (2020) PMID:32242127
  Gable DL et al. ZCCHC8, the nuclear exosome targeting component, is mutated in familial pulmonary fibrosis and is required for telomerase RNA maturation. Genes Dev 33:1381-1396 (2019) PMID:31488579
